MNXR188974: UMP kinase

Reaction: UDP + ADP = UMP + ATP
Mass and charge balanced.
Compounds:
- UDP (MNXM1102128; chebi:58223), C9H11N2O12P2, charge -3, SMILES O=C1C=CN([C@@H]2O[C@H](COP(=O)([O-])OP(=O)([O-])[O-])[C@@H](O)[C@H]2O)C(=O)N1
- ADP (MNXM40333; chebi:456216), C10H12N5O10P2, charge -3, SMILES NC1=NC=NC2=C1N=CN2[C@@H]1O[C@H](COP(=O)([O-])OP(=O)([O-])[O-])[C@@H](O)[C@H]1O
- UMP (MNXM1104823; chebi:57865), C9H11N2O9P, charge -2, SMILES O=C1C=CN([C@@H]2O[C@H](COP(=O)([O-])[O-])[C@@H](O)[C@H]2O)C(=O)N1
- ATP (MNXM3; chebi:30616), C10H12N5O13P3, charge -4, SMILES NC1=NC=NC2=C1N=CN2[C@@H]1O[C@H](COP(=O)([O-])OP(=O)([O-])OP(=O)([O-])[O-])[C@@H](O)[C@H]1O
EC numbers: 2.7.4.14 (UMP/CMP kinase); 2.7.4.22 (UMP kinase); 2.7.4.25 ((d)CMP kinase); 2.7.4.4 (nucleoside-phosphate kinase); 2.7.4.8 (guanylate kinase)

The same reaction in each source database:
- BiGG UMPK (UMP kinase): ADP C10H12N5O10P2 + UDP C9H11N2O12P2 = ATP C10H12N5O13P3 + UMP C9H11N2O9P
- BiGG UMPKm (UMP kinase (mitochondrial, ATP)): ADP C10H12N5O10P2 + UDP C9H11N2O12P2 = ATP C10H12N5O13P3 + UMP C9H11N2O9P
- BiGG UMPKn (UMP kinase nuclear): ADP C10H12N5O10P2 + UDP C9H11N2O12P2 = ATP C10H12N5O13P3 + UMP C9H11N2O9P
- KEGG R00158 (ATP:UMP phosphotransferase): ATP + UMP <=> ADP + UDP
- MetaCyc RXN-12002: ATP + UMP => ADP + UDP
- Rhea 24400: UMP + ATP = UDP + ADP
- SABIO-RK 201: ATP + UMP = ADP + UDP
- ModelSEED rxn00119 (ATP:UMP phosphotransferase; ATP:CMP(UMP) phosphotransferase; ATP:UMP-CMP phosphotransferase; CTP:CMP phosphotransferase; R00158; UMP kinase; UMP-CMP kinase; UMP-kinase; UMP/CMP kinase; UMPkinase; cytidylate kinase; dCMP kinase; deoxycytidine monophosphokinase; deoxycytidylate kinase; pyrimidine nucleoside monophosphate kinase; uridine monophosphate-cytidine monophosphate phosphotransferase; uridylate kinase (UMP)): ATP + H+ + UMP = ADP + UDP
- ModelSEED rxn30446 (UMP kinase, nuclear; ATP:CMP(UMP) phosphotransferase; ATP:UMP phosphotransferase; ATP:UMP-CMP phosphotransferase; CTP:CMP phosphotransferase; UMP kinase; UMP-CMP kinase; UMP-kinase; UMP/CMP kinase; UMPKn; UMPkinase; cytidylate kinase; dCMP kinase; deoxycytidine monophosphokinase; deoxycytidylate kinase; pyrimidine nucleoside monophosphate kinase; uridine monophosphate-cytidine monophosphate phosphotransferase; uridylate kinase (UMP)): ATP + H+ + UMP = ADP + UDP
- ModelSEED rxn32095 (UMP kinase; ATP:CMP(UMP) phosphotransferase; ATP:UMP phosphotransferase; ATP:UMP-CMP phosphotransferase; CTP:CMP phosphotransferase; UMP-CMP kinase; UMP-kinase; UMP/CMP kinase; UMPkinase; cytidylate kinase; dCMP kinase; deoxycytidine monophosphokinase; deoxycytidylate kinase; pyrimidine nucleoside monophosphate kinase; rxn66_p; uridine monophosphate-cytidine monophosphate phosphotransferase; uridylate kinase (UMP)): ATP + H+ + UMP = ADP + UDP
- VMH UMPK: ATP + UMP => ADP + UDP
- VMH UMPKm: ATP + UMP => ADP + UDP
- VMH UMPKn: ATP + UMP => UDP + ADP
- VMH URIDK1: ATP + UMP => ADP + UDP
